Pathway figure: Myostatin signaling pathway in sarcopenia
Paper: Mechanisms Underlying Metabolic Syndrome-Related Sarcopenia and Possible Therapeutic Measures. María Esther Rubio-Ruiz, et al. Int J Mol Sci. 2019 Feb;20(3):647. PMC6387003, F1
Candidate Mus musculus genes, from OCR of the figure and alias matching: Smad2, Smad3, Smad4, Mtor, Foxo1

Caption: Schematic illustration of myostatin signaling pathway in sarcopenia. Signaling activated by insulin positively regulates muscle mass, downstream of protein kinase Akt and mTOR. Myostatin first binds to the activin receptor (ActRIIB)/Alk 4/5 on skeletal muscle causing phosphorylation of Smad2 and Smad3, and the recruitment of Smad4 into a Smad complex, which leads to muscle atrophy. Second, Smad 2/3/4 complex down-regulate the activity of Akt, thereby inhibiting protein synthesis. Akt blocks FOXO1 nuclear translocation to inhibit protein degradation.
